Pathway figure: Factors that may lead to false positive or false negative results within the diagnostic pathway for ATTR-CM
Paper: Non-Invasive Diagnostic Algorithm in Transthyretin Cardiac Amyloidosis: Is Bone Scintigraphy Always Enough?. Giulia Marchionni, et al. J Clin Med. 2025 Dec;14(23). PMC12692752, F2

Caption: Factors that may lead to false positive or false negative results within the diagnostic pathway for ATTR-CM. Created in BioRender. https://BioRender.com/sakqah7 (accessed on 25 November 2025)
